A Conserved Signalling Pathway for Amoebozoan Encystation that was Co-Opted for Multicellular Development
A Conserved Signalling Pathway for Amoebozoan Encystation that was Co-Opted for Multicellular Development. Yoshinori Kawabe, et al. Sci Rep. 2015;5:9644. PMC4399386, F5

The choice between feeding trophozoite and dormant cyst stage is controlled by cAMP binding to PkaR causing dissociation from and activation of PkaC. cAMP is synthesized by adenylate cyclases, which may be activated directly by stress. cAMP is hydrolyzed by the cAMP phosphodiesterase RegA, which is respectively activated by sensor histidine kinases that sense food, or inhibited by sensor histidine phosphatases that sense stress. Violet: components that are conserved in Amoebozoa and Excavata, blue: conserved in Amoebozoa, Teal or pink, conserved in only dictyostelia or Excavata, respectively. Arrow: stimulates; crossbar: inhibits.

Text mining of the figure suggests these Homo sapiens genes: PSME1, ACR, PLA2G15, ACSS2, ACCS, DOCK11
